Reactions of EC class 3.8.1 outside named pathways (BKMS-react)

- haloacetate dehalogenase (EC 3.8.1.3): haloacetate + H2O = glycolate + halide
   note: general reaction; natural substrates
   ids: KEGG R02336; MetaCyc HALOACETATE-DEHALOGENASE-RXN; BRENDA BR22821
- haloalkane dehalogenase (EC 3.8.1.5): 1-haloalkane + H2O = a primary alcohol + halide
   note: general reaction; natural substrates, generic
   ids: KEGG R02337; MetaCyc HALOALKANE-DEHALOGENASE-RXN; BRENDA BR26143
- 4-chlorobenzoate dehalogenase (EC 3.8.1.6): 4-chlorobenzoate + H2O = 4-hydroxybenzoate + chloride
   note: requiring ATP and coenzyme A, this reaction must be comprised of three reactions,   ec 6.2.1.33 (see R03932) + ec 3.8.1.7 (see R04101) + ec 3.1.2.23 (see R01301); natural substrates
   ids: KEGG R01307; MetaCyc 4-CHLOROBENZOATE-DEHALOGENASE-RXN; BRENDA BR29553
- 2-haloacid dehalogenase (configuration-inverting) (EC 3.8.1.10); (R)-2-haloacid dehalogenase (EC 3.8.1.9): (R)-2-haloacid + H2O = (S)-2-hydroxyacid + halide
   note: natural substrates
   ids: KEGG R07308; MetaCyc RXN-6264; BRENDA BR48308
- 2-haloacid dehalogenase (configuration-retaining) (EC 3.8.1.11): (S)-2-haloacid + H2O = (S)-2-hydroxyacid + halide
   note: natural substrates
   ids: KEGG R07309; MetaCyc 3.8.1.11-RXN; BRENDA BR48309
- 2-haloacid dehalogenase (configuration-retaining) (EC 3.8.1.11): (R)-2-haloacid + H2O = (R)-2-hydroxyacid + halide
   note: natural substrates
   ids: KEGG R07310; MetaCyc RXN-6263; BRENDA BR48310
- atrazine chlorohydrolase (EC 3.8.1.8): desethylatrazine + H2O = 2-hydroxy-4-amino-6-(isopropylamino)-1,3,5-triazine + HCl
   note: natural substrates
   ids: MetaCyc R463-RXN; BRENDA BS165615
- haloalkane dehalogenase (EC 3.8.1.5): beta-hexachlorocyclohexane + H2O = 2,3,4,5,6-pentachlorocyclohexanol + chloride
   note: natural substrates
   ids: MetaCyc RXN-19740; BRENDA BS384330
- haloalkane dehalogenase (EC 3.8.1.5): CH2BrCl + H2O = formaldehyde + Br- + Cl-
   note: natural substrates
   ids: KEGG R03523; BRENDA BS363526
- 4-chlorobenzoyl-CoA dehalogenase (EC 3.8.1.7): 2,4,5,6-tetrachloroisophthalonitrile + H2O = 4-hydroxy-trichloroisophthalonitrile + chloride
   note: natural substrates
   ids: BRENDA BS419242
- haloacetate dehalogenase (EC 3.8.1.3): 3-chlorobutyrate + H2O = 3-hydroxybutyrate + chloride
   note: natural substrates
   ids: BRENDA BS419272
- haloalkane dehalogenase (EC 3.8.1.5): 2,3,4,5,6-pentachlorocyclohexanol + H2O = 2,3,5,6-tetrachlorocyclohexane-1,4-diol + chloride
   note: natural substrates
   ids: BRENDA BS394636
- haloalkane dehalogenase (EC 3.8.1.5): delta-hexachlorocyclohexane + H2O = pentachlorocyclohexanol + chloride
   note: natural substrates
   ids: BRENDA BS394826
- 2-haloacid dehalogenase (configuration-inverting) (EC 3.8.1.10); (S)-2-haloacid dehalogenase (EC 3.8.1.2); haloacetate dehalogenase (EC 3.8.1.3); (R)-2-haloacid dehalogenase (EC 3.8.1.9): monobromoacetate + H2O = glycolate + HBr
   note: natural substrates
   ids: BRENDA BS141613
- haloacetate dehalogenase (EC 3.8.1.3); (R)-2-haloacid dehalogenase (EC 3.8.1.9): 3-chloropropionate + H2O = 3-hydroxypropionate + chloride
   note: natural substrates
   ids: BRENDA BS419273
- 2-haloacrylate hydratase (EC 3.8.1.B1): 2-chloroacrylate + H2O = pyruvate + HCl
   note: natural substrates
   ids: BRENDA BR53500
- 2-haloacid dehalogenase (configuration-inverting) (EC 3.8.1.10); (S)-2-haloacid dehalogenase (EC 3.8.1.2): (S)-2-bromopropionic acid + H2O = (R)-2-hydroxypropionic acid + bromide
   note: natural substrates
   ids: BRENDA BS419224
- (S)-2-haloacid dehalogenase (EC 3.8.1.2): DL-2-haloalkanoic acid + H2O = L-2-hydroxyalkanoic acid + D-2-hydroxyalkanoic acid + halide
   note: natural substrates, generic
   ids: BRENDA BS363238
- (S)-2-haloacid dehalogenase (EC 3.8.1.2): L-2-haloalkanoic acid + H2O = D-2-hydroxyalkanoic acid + halide
   note: natural substrates, generic
   ids: BRENDA BS370624
- haloalkane dehalogenase (EC 3.8.1.5): n-haloalkanes + H2O = primary alcohols + halide
   note: natural substrates, generic
   ids: BRENDA BS369918
- (S)-2-haloacid dehalogenase (EC 3.8.1.2): L-2-haloacid + H2O = D-2-hydroxyacid + halide
   note: natural substrates, generic
   ids: BRENDA BS454403
- (S)-2-haloacid dehalogenase (EC 3.8.1.2): L-2-chloropropionic acid + H2O = D-2-hydroxypropionic acid + HCl
   note: natural substrates
   ids: BRENDA BS363250
- 2-haloacid dehalogenase (configuration-inverting) (EC 3.8.1.10); (S)-2-haloacid dehalogenase (EC 3.8.1.2); haloacetate dehalogenase (EC 3.8.1.3): monoiodoacetate + H2O = glycolate + HI
   note: natural substrates
   ids: BRENDA BS141614
- (S)-2-haloacid dehalogenase (EC 3.8.1.2): iodoacetic acid + H2O = acetic acid + iodide + H+
   note: natural substrates
   ids: BRENDA BS419440
- haloalkane dehalogenase (EC 3.8.1.5): 1,3,4,6-tetrachloro-1,4,cyclohexadiene + 2 H2O = 2,5-dichloro-2,5-cyclohexadiene-1,4-diol + 2 chloride
   note: natural substrates
   ids: BRENDA BS369920